MMP signalling
Organism: Mus musculus
Source: CellChatDB v2

Ligand -> receptor pairs (+ joins subunits):
- Mmp2 -> Mmp14+Itgav+Itgb3 (cell-cell contact; PMID 29986882)

Ligand-side genes: Mmp2 (72 kDa type IV collagenase)
Receptor genes: Itgav (Integrin alpha-V); Itgb3 (Integrin beta-3); Mmp14 (Matrix metalloproteinase-14)